Organism: Homo sapiens
EC: 3.1.3.95
Location: Cytoplasm; Peripheral membrane protein; Membrane
General function: Involved in phosphatase activity
Specific function: Dephosphorylates proteins phosphorylated on Ser, Thr, and Tyr residues and low molecular weight phosphatase substrate para-nitrophenylphosphate. Phosphorylates phosphatidylinositol 3,4,5-trisphosphate (PIP3).
Domains: FYVE (PF01363), Myotub-related (PF06602)

Reactions:
Protein tyrosine phosphate + Water = protein tyrosine + Phosphate (experimental data)

Associated metabolites:
Phosphate; Water; Phosphatidylinositol 3,4,5-trisphosphate

Gene Ontology:
Biological process: small molecule metabolic process; phosphatidylinositol biosynthetic process; negative regulation of transforming growth factor beta receptor signaling pathway; transforming growth factor beta receptor signaling pathway
Cellular component: early endosome membrane; cytosol
Function: cation binding; protein tyrosine phosphatase activity; phosphoric ester hydrolase activity; phosphatase activity; zinc ion binding; transition metal ion binding; phosphoprotein phosphatase activity; hydrolase activity; catalytic activity; binding; hydrolase activity, acting on ester bonds; metal ion binding; ion binding
Molecular function: metal ion binding; protein tyrosine phosphatase activity; protein serine/threonine phosphatase activity
Process: metabolic process; cellular metabolic process; phosphorus metabolic process; phosphate metabolic process; dephosphorylation

References:
PMID 15489334, PMID 16625196, PMID 12168954, PMID 9734811, PMID 11302699

Protein: Myotubularin-related protein 4 (gene MTMR4, UniProt Q9NYA4, HMDBP08922, locus 17q22-q23); also called FYVE domain-containing dual specificity protein phosphatase 2, FYVE-DSP2, Zinc finger FYVE domain-containing protein 11